Type: chemical
Organism: Homo sapiens

Targets:
1. [this chemical] up-regulates the quantity of 1-O-acyl-sn-glycero-3-phosphocholine (chemical) as its precursor. PMID 21498505

Regulator: 1,2-diacyl-sn-glycero-3-phosphocholine
Identifier: CHEBI:57643